ankyrin-3
KEGG ortholog K09259
Symbol: ANK3, ANKG

## Pathways
IgSF CAM signaling (map04517)
Cytoskeleton in muscle cells (map04820)
Proteoglycans in cancer (map05205)

## Diseases
Autosomal recessive intellectual developmental disorder (H00768)

## Functional classification
KEGG Orthology (KO) > Brite Hierarchies > Protein families: signaling and cellular processes > Cytoskeleton proteins
Cytoskeleton proteins > Eukaryotic cytoskeleton proteins > Intermediate filaments > Intermediate filament-binding proteins

## Genes in model organisms
Homo sapiens (human): ANK3
Mus musculus (house mouse): Ank3
Rattus norvegicus (rat): Ank3
Danio rerio (zebrafish): ank3b, ank3a

## Cross-references
TC: 8.A.28.1.9

## References
Kordeli E et al. AnkyrinG. A new ankyrin gene with neural-specific isoforms localized at the axonal initial segment and node of Ranvier. J Biol Chem 270:2352-9 (1995) PMID:7836469
Eichel K et al. Endocytosis in the axon initial segment maintains neuronal polarity. Nature 609:128-135 (2022) doi:10.1038/s41586-022-05074-5
